Heat shock proteins

Organism: Bacillus subtilis 168
Source: SubtiWiki functional category

Parent categories: Lifestyles > Coping with stress

Genes and their functions:
- bcrC (BSU_36530): cell wall synthesis, resistance to bacitracin and oxidative stress
   product: undecaprenyl pyrophosphate phosphatase
   EC: 3.6.1.27
   reaction: undecaprenyl pyrophosphate - undecaprenyl phosphate; di-trans,octa-cis-undecaprenyl diphosphate + H2O => di-trans,octa-cis-undecaprenyl phosphate + H+ + phosphate (according to UniProt)
   effectors: inhibited by heptaprenyl pyrophosphate which accumulates in a ytpB mutant [PMID 24806199]
   localization: cell membrane (according to Swiss-Prot)
- clpC (BSU_00860): protein degradation, positive regulator of autolysin (lytC and lytD) synthesis
   product: AAA unfoldase, ATPase subunit of the clpC-clpP protease
   reaction: ATPase/chaperone
   modification: phosphorylated on Arg-5 and Arg-254 [PMID 22517742]; phosphorylated on Arg-70 [PMID 31221751]
   localization: cytoplasmic polar clusters, excluded from the nucleoid, induced clustering upon heatshock, colocalization with clpP [PMID 18786145]; forms foci coincident with nucleoid edges, usually near cell poles [PMID 18689473]
- clpE (BSU_13700): protein degradation
   product: AAA unfoldase, ATPase subunit of the clpE-clpP protease
   reaction: ATPase/chaperone
   localization: localization in cytoplasmic polar clusters, excluded from the nucleoid, colocalization with clpP Pubmed; forms foci coincident with nucleoid edges, usually near cell poles [PMID 18689473]
- clpP (BSU_34540): protein degradation
   product: ATP-dependent Clp protease proteolytic subunit
   EC: 3.4.21.92
   reaction: Hydrolysis of proteins to small peptides in the presence of ATP and magnesium. Alpha-casein is the usual test substrate. In the absence of ATP, only oligopeptides shorter than five residues are hydrolyzed (such as succinyl-Leu-Tyr-|-NHMec, and Leu-Tyr-Leu-|-Tyr-Trp, in which cleavage of the -Tyr-|-Leu- and -Tyr-|-Trp bonds also occurs) (according to UniProt); antibiotic-activated clpP unfolds ftsZ for N-terminal degradation [PMID 32605984]
   effectors: the novel antibiotic ADEP (acyldepsipeptides) dysregulates clpP activity and allows ftsZ degradation in the absence of an ATPase subunit (clpC, clpE, or clpX) [PMID 21969594]
   modification: phosphorylated on Arg-13 [PMID 22517742]
   localization: cytoplasmic polar clusters, excluded from the nucleoid, induced clustering upon heat shock, colocalization with clpX, clpC and clpE [PMID 18786145, 18689473]
- cssR (BSU_33010): control of cellular responses to protein secretion stress
   product: two-component response regulator (OmpR family)
   effectors: phosphorylation likely affects DNA-binding activity
   modification: phosphorylated by cssS on an Asp residue
   localization: cytoplasm (according to Swiss-Prot)
- cssS (BSU_33020): control of cellular responses to protein secretion stress
   product: two-component sensor kinase
   reaction: autophosphorylation, phosphorylation of cssR; ATP + protein L-histidine => ADP + protein N-phospho-L-histidine (according to UniProt)
   effectors: the extracellular loop domain is required for signal perception [PMID 22307758]
   modification: autophosphorylation on a His residue
   localization: cell membrane (according to Swiss-Prot); localized primarily at the division septum but also found in a punctate pattern with lower intensity throughout the cell cylinder [PMID 22307758]
- ctsR (BSU_00830): regulation of protein degradation
   product: transcription repressor
   effectors: CtsR is inactivated by heat, heat sensing requires Gly-64 [PMID 20852588]; non-phosphorylated mcsB targets CtsR for degradation [PMID 20852588]; regulated proteolysis by clpP/clpC [PMID 11179229, 16163393, 17380125]
   modification: phosphorylated on Arg-55 (phosphorylation serves as tag for degradation by clpC-clpP) [PMID 27749819]; phosphorylation of a tyrosine residue by mcsB [PMID 14984053]; recently, it was reported that CtsR is phosphorylated by mcsB on Arg-62 rather than on a tyrosine residue [PMID 19498169]; in addition, Arg-15 was reported to be a phosphorylation site [PMID 22517742]
- disA (BSU_00880): control of sporulation initiation, synthesis of c-di-AMP
   product: DNA integrity scanning protein, has diadenylate cyclase activity
   EC: 2.7.7.85
   reaction: synthesis of c-di-AMP from two molecules of ATP [PMID 23192352, 21566650]; 2 ATP => c-di-AMP + 2 diphosphate [PMID 23192352, 21566650]; binds to abasic DNA lesions [PMID 37250769]; binds recA to inhibit its activity [PMID 30916351]; limits recG activities at stalled or reversed replication forks [PMID 34073022]; limits ruvA-ruvB-mediated fork remodeling and recU-mediated HJ cleavage to provide time for damage removal and replication restart in order to preserve genome integrity [PMID 34768753]
   cofactors: Mn2+ [PMID 26014055]
   effectors: radA is an inhibitor of disA activity [PMID 23760274]; the presence of potassium results in enhanced activity [PMID 28420751]
   localization: see a video showing the movement of DisA in the cell (in real time) [PMID 16713562]; forms discrete globular foci in germinating spres that colocalize with the nucleoid [PMID 24244006]; forms rapidly moving focus that pauses at recA-mediated recombination intermediates upon induction of DNA damage during spore development [PMID 30916351]
- dnaJ (BSU_25460): protein quality control
   product: heat-shock protein (activation of dnaK)
   localization: cytoplasm (according to Swiss-Prot)
- dnaK (BSU_25470): protein quality control
   product: class I heat-shock protein (molecular chaperone)
   modification: phosphorylated on Tyr-601 by ptkA, dephosphorylated by ptpZ [PMID 27148221, 17726680]
   localization: cytoplasm (according to Swiss-Prot); membrane-proximal (Spotty) [PMID 16479537]; recruited to the membrane after ethanol stress [PMID 22268681]
- ftsH (BSU_00690): cell division, sporulation initiation
   product: ATP-dependent metalloprotease
   reaction: degrades spo0E and spo0M, resulting in reduced sporulation frequency in a ftsH mutant [PMID 22142536]; ftsH is involved in the degradation of ezrA [PMID 24222488]; degrades spoIIE [PMID 26465112]
   effectors: protease activity is controlled by the interaction with the flottilins floA and floT [PMID 24222488]
   localization: cell membrane [PMID 18763711]; preferentially at the division septum [PMID 22882210]; forms some foci in the membrane [PMID 22882210]
- groEL (BSU_06030): protein folding and re-folding
   product: chaperonin, co-repressor for hrcA
   reaction: acts as co-repressor for hrcA
   modification: phosphorylated on Arg-35, Arg-116, and Arg-282 [PMID 31221751, 22517742]; phosphorylated on ser/ thr/ tyr [PMID 16493705], [PMID 17726680]
   localization: cytoplasm (according to Swiss-Prot); recruited to the membrane after ethanol stress [PMID 22268681]
   essential: yes
- groES (BSU_06020): protein folding and re-folding
   product: chaperonin
   modification: phosphorylated on Ser-36 [PMID 20509597]
   localization: cytoplasm (according to Swiss-Prot)
   essential: yes
- grpE (BSU_25480): control of dnaK activity
   product: heat-shock protein
   localization: Cytoplasm (Homogeneous) [PMID 16479537]
- hrcA (BSU_25490): regulation of chaperone gene expression
   product: transcriptional repressor
   reaction: transcription repressor of the hrcA-grpE-dnaK-dnaJ-yqeT-yqeU-yqeV and groES-groEL operons (at low/ normal temperatures)
   cofactors: groEL acts as co-repressor
   modification: phosphorylated on arginine residues [PMID 24263382]
   localization: cytoplasm (according to Swiss-Prot)
- htpG (BSU_39820): chaperone
   product: class III heat-shock protein (molecular chaperone)
   localization: cytoplasm (according to Swiss-Prot)
- htrA (BSU_12900): protein quality control
   product: serine protease Do
   reaction: required for folding of the secreted protein yqxI [PMID 23937099]; Acts on substrates that are at least partially unfolded. The cleavage site P1 residue is normally between a pair of hydrophobic residues, such as Val-|-Val (according to UniProt)
   localization: cell membrane (according to Swiss-Prot); extracellular (signal peptide) [PMID 18957862]; randomly distributed in foci throughout the cell surface [PMID 22307758]
- htrB (BSU_33000): protein quality control
   product: serine protease
   EC: 3.4.21.107
   reaction: Acts on substrates that are at least partially unfolded. The cleavage site P1 residue is normally between a pair of hydrophobic residues, such as Val-|-Val (according to UniProt)
   localization: cell membrane (according to UniProt); randomly distributed in foci throughout the cell surface [PMID 22307758]
- mcsA (BSU_00840): control of ctsR activity
   product: activator of mcsB kinase activity
   reaction: binding to and activation of mcsB arginine kinase activity [PMID 38625935, 39232187]
   modification: phosphorylated on Arg-169 [PMID 22517742]
- mcsB (BSU_00850): control of ctsR activity
   product: protein arginine kinase
   reaction: phosphorylates and thereby targets non-functional ctsR for degradation by clpP/clpC [PMID 20852588]; phosphorylates and thereby targets mgsR for degradation by clpP/clpX [PMID 32477307]; forms a gated kinase chamber to mark aberrant bacterial proteins for degradation by clpC-clpP [PMID 34328418]; ATP + L-arginyl-[protein] => ADP + H+ + Nω-phospho-L-arginyl-[protein] (according to UniProt)
   modification: autophosphorylation on specific arginine residues [PMID 20852588, 21622759], dephosphorylation by ywlE [PMID 20852588, 21622759]; autophosphorylation stimulates mcsB activity as adaptor protein for clpC [PMID 21622759]
   localization: cytoplasm (according to UniProt)
- mreBH (BSU_14470): cell shape determation
   product: cell shape-determining protein
   reaction: forms ring-shaped filaments in a heterologous system [PMID 21091501]; required for the activity of lytE [PMID 23869552, 16950129]
   localization: during logarithmic growth, mreBH forms discrete patches thst move processively along peripheral tracks perpendicular to the cell axis [PMID 21636744]; forms transverse bands as cells enter the stationary phase [PMID 21636744]; close to the inner surface of the cytoplasmic membrane [PMID 16950129]; reports on helical structures formed by MreBH [PMID 16950129, 20566861] seem to be misinterpretation of data [PMID 21636744]; normal localization depends on the presence of glucolipids, mreB forms irregular clusters in an ugtP mutant [PMID 22362028]
- radA (BSU_00870): homologous recombination, control of c-di-AMP formation, co-ordination of responses to replicative stress and genetic recombination
   product: branch migration transferase, 6-O-methylguanine-DNA methyltransferase
   reaction: reduces the activity of disA [PMID 23760274]; binds ssDNA and Holliday junctions (preferentially over dsDNA) [PMID 30877841]; promotes recA-mediated DNA strand exchange [PMID 30877841]; ATPase and 5' => 3' DNA helicase activity [PMID 30877841]; unwinds forked DNA in the 5′→3′ direction [PMID 31350886]
   localization: cytoplasm (according to UniProt)
- rsgI (BSU_13460): control of sigI activity
   product: anti-sigma factor
   reaction: anti-sigma factor for sigI [PMID 17185538]; autocatalytic site-1 cleavage on the extracytoplasmic side of the membrane [PMID 37756332]
   localization: membrane [PMID 17185538]
- sigI (BSU_13450): control of a class of heat shock genes
   product: RNA polymerase sigma factor SigI
   localization: information on binding sites can be found in the PRODORIC2 database
- yqeT (BSU_25450): unknown
   localization: cytoplasm (according to Swiss-Prot)
- yqeU (BSU_25440): rRNA maturation
   product: ribosomal RNA small subunit methyltransferase E
   reaction: S-adenosyl-L-methionine + uridine1498 in 16S rRNA => H+ + N3-methyluridine1498 in 16S rRNA + S-adenosyl-L-homocysteine (according to UniProt)
- yqeV (BSU_25430): tRNA maturation
   product: tRNA methylthiotransferase
   reaction: modification of N(6)-threonylcarbamoyladenosine (t(6)A) to 2-methylthio-N(6)-threonylcarbamoyladenosine (ms(2)t(6)A) in tRNA [PMID 27913733, 20472640]; [sulfur carrier]-SH + AH2 + N6-L-threonylcarbamoyladenosine37 in tRNA + 2 S-adenosyl-L-methionine => 2-methylsulfanyl-N6-L-threonylcarbamoyladenosine37 in tRNA + 5'-deoxyadenosine + [sulfur carrier]-H + A + 2 H+ + L-methionine + S-adenosyl-L-homocysteine (according to UniProt)
   cofactors: 2 Fe-S clusters [PMID 20584901]
   localization: cytoplasm (according to Swiss-Prot)
